Caption: Hypothesized model for the role of SanA in modulating lipid II availability for septal PG synthesis. (A) The synthesis of lipid II begins with MurA, which catalyzes the first committed step of PG synthesis. The isoprenoid carrier (undecaprenyl-phosphate) is used for the synthesis of extracytoplasmic glycans, including ECA and PG. This carrier is allocated between these synthesis pathways to maintain balanced synthesis. Once lipid II is synthesized, it is flipped across the IM by MurJ. Then, the available lipid II is used by the Rod complex for elongating the cell wall and by the septal PG complex for building the septum during cell division. We hypothesize that SanA controls the availability of lipid II to FtsW and FtsI in the septal PG complex. (B) Removing WecA prevents use of the isoprenoid carrier for ECA synthesis, increasing its availability for the synthesis of other glycans, including peptidoglycan (1). Alternatively, overexpressing murA increases flux through the lipid II synthesis pathway, increasing lipid II levels. We hypothesize that SanA balances the increased lipid II feeding into septal and lateral PG synthesis, maintaining balanced synthesis of the envelope components. (C) When SanA is absent (3) and lipid II levels are increased, the increased lipid II levels cause increased lateral PG synthesis compared to septal PG synthesis, and this causes increased envelope permeability
Paper: Impaired envelope integrity in the absence of SanA is linked to increased lipid II availability and an imbalance of septal peptidoglycan synthesis. Joseph F. Carr, et al. mBio. 2026 Jun;17(6). PMC13251401, F9
Pathway figure: Hypothesized model for the role of SanA in modulating lipid II availability for septal PG synthesis
